Reaction: H2O + O2 + Tyramine <-> NH3 + H2O2 + 4-Hydroxyphenylacetaldehyde (SABIO-RK)

Homo sapiens: primary-amine oxidase (EC 1.4.3.21), AOC2 (O75106). Source: The unique substrate specificity of human AOC2, a semicarbazide-sensitive amine oxidase (PMID 19588076).
  H2O + Tyramine + O2 => H2O2 + 4-Hydroxyphenylacetaldehyde + NH3; tissue lung; rate law Michaelis-Menten; recombinant; 37 °C; Vmax/Km(Tyramine) 5.556e-05 l g^-1 s^-1, Km(Tyramine) 0.000178 ± 5.1e-05 M, concentration(Tyramine) 0 to 0.01 M, Vmax 1.194e-08 ± 6.667e-10 mol s^-1 g^-1
Homo sapiens: monoamine oxidase (EC 1.4.3.4), MAOA (P21397), MAOB (P27338). Source: Adipogenesis-related increase of semicarbazide-sensitive amine oxidase and monoamine oxidase in human adipocytes (PMID 17400359).
  H2O + O2 + Tyramine => NH3 + H2O2 + 4-Hydroxyphenylacetaldehyde; tissue liver; cofactor FAD; pH 7.4, 37 °C; concentration(Tyramine) 5e-05 to 0.002 M, Vmax 2.517e-07 ± 4.5e-08 mol s^-1 g^-1, Km(Tyramine) 0.000115 ± 2e-06 M
  Tyramine + H2O + O2 => H2O2 + NH3 + 4-Hydroxyphenylacetaldehyde; tissue white adipose tissue; cofactor FAD; pH 7.4, 37 °C; Vmax 2.167e-08 ± 2e-09 mol s^-1 g^-1, concentration(Tyramine) 5e-05 to 0.002 M, Km(Tyramine) 8.1e-05 ± 9e-06 M
Lathyrus cicera: primary-amine oxidase (EC 1.4.3.21). Source: Inactivation of copper-containing amine oxidases by turnover products (PMID 14686927).
  O2 + Tyramine + H2O => H2O2 + 4-Hydroxyphenylacetaldehyde + NH3; rate law Michaelis-Menten; pH 7.2, 25 °C; kcat/Km(Tyramine) 1.1e+04 M^-1 s^-1, kcat 32.9 s^-1
Lens culinaris: primary-amine oxidase (EC 1.4.3.21). Source: Inhibition of lentil copper/TPQ amine oxidase by the mechanism-based inhibitor derived from tyramine (PMID 15134347).
  O2 + H2O + Tyramine => NH3 + 4-Hydroxyphenylacetaldehyde + H2O2; tissue seedling; pH 7, 37 °C; kcat/Km(Tyramine) 1.83e+04 M^-1 s^-1, Km(Tyramine) 0.00071 ± 7e-05 M, kcat 12.8 ± 1.3 s^-1
Rattus norvegicus: monoamine oxidase (EC 1.4.3.4), Maob (P19643). Source: A key amino acid responsible for substrate selectivity of monoamine oxidase A and B (PMID 9162023).
  H2O + O2 + Tyramine => 4-Hydroxyphenylacetaldehyde + NH3 + H2O2; tissue liver; cofactor FAD; rate law Michaelis-Menten; recombinant; pH 7.4, 37 °C; concentration(Tyramine) 0 to 0.005 M, concentration(unknown compound) 0.83 mg/ml, Km(Tyramine) 0.0029 ± 0.0006 M
  Tyramine + H2O + O2 => NH3 + H2O2 + 4-Hydroxyphenylacetaldehyde; tissue liver; cofactor FAD; Km(Tyramine) 0.00039 ± 1e-05 M, concentration(Enzyme) 0.83 mg/ml, concentration(Tyramine) 0 to 0.005 M
Rattus norvegicus: monoamine oxidase (EC 1.4.3.4), Maoa (P21396). Source: Tyrosine residues near the FAD binding site are critical for FAD binding and for the maintenance of the stable and active conformation of rat monoamine oxidase A (PMID 11754741).
  Tyramine + O2 + H2O => 4-Hydroxyphenylacetaldehyde + H2O2 + NH3; rate law Michaelis-Menten; recombinant; 30 °C; kcat/Km(Tyramine) 11.33 ± 2 M^-1 s^-1, Km(Tyramine) 0.0006 ± 0.00014 M, kcat 6.833e-06 ± 1.333e-06 s^-1
  Tyramine + O2 + H2O => 4-Hydroxyphenylacetaldehyde + H2O2 + NH3; Km(Tyramine) 0.0046 ± 0.0016 M, kcat 3.333e-07 ± 1.667e-07 s^-1, kcat/Km(Tyramine) 0.06667 ± 0.01667 M^-1 s^-1
  Tyramine + H2O + O2 => 4-Hydroxyphenylacetaldehyde + NH3 + H2O2; kcat 3.333e-06 ± 3.333e-07 s^-1, kcat/Km(Tyramine) 5.333 ± 0.08333 M^-1 s^-1, Km(Tyramine) 0.00063 ± 0.00016 M
  Tyramine + O2 + H2O => H2O2 + NH3 + 4-Hydroxyphenylacetaldehyde; kcat 4.833e-06 ± 1.667e-07 s^-1, Km(Tyramine) 0.00142 ± 0.00017 M, kcat/Km(Tyramine) 4.167 ± 0.3 M^-1 s^-1
  H2O + O2 + Tyramine => 4-Hydroxyphenylacetaldehyde + H2O2 + NH3; Km(Tyramine) 0.00113 ± 0.00049 M, kcat 2e-06 ± 6.667e-07 s^-1, kcat/Km(Tyramine) 3.333 ± 0.5 M^-1 s^-1
Rattus norvegicus: monoamine oxidase (EC 1.4.3.4), Maoa (P21396). Source: A key amino acid responsible for substrate selectivity of monoamine oxidase A and B (PMID 9162023).
  H2O + O2 + Tyramine => H2O2 + 4-Hydroxyphenylacetaldehyde + NH3; tissue liver; cofactor FAD; rate law Michaelis-Menten; recombinant; pH 7.4, 37 °C; concentration(unknown compound) 0.83 mg/ml, concentration(Tyramine) 0 to 0.005 M, Km(Tyramine) 0.0004 ± 0.0001 M
  O2 + Tyramine + H2O => 4-Hydroxyphenylacetaldehyde + NH3 + H2O2; tissue liver; cofactor FAD; concentration(Tyramine) 0 to 0.005 M, concentration(Enzyme) 0.83 mg/ml, Km(Tyramine) 0.0056 ± 0.002 M
  H2O + O2 + Tyramine => 4-Hydroxyphenylacetaldehyde + NH3 + H2O2; tissue liver; cofactor FAD; concentration(Tyramine) 0 to 0.005 M, concentration(Enzyme) 0.83 mg/ml, Km(Tyramine) 0.00042 ± 0.0003 M
  Tyramine + H2O + O2 => NH3 + 4-Hydroxyphenylacetaldehyde + H2O2; tissue liver; cofactor FAD; Km(Tyramine) 0.0038 ± 0.0005 M, concentration(Tyramine) 0 to 0.005 M, concentration(Enzyme) 0.83 mg/ml
  Tyramine + O2 + H2O => H2O2 + NH3 + 4-Hydroxyphenylacetaldehyde; tissue liver; cofactor FAD; Km(Tyramine) 0.0035 ± 0.0001 M, concentration(Tyramine) 0 to 0.005 M, concentration(Enzyme) 0.83 mg/ml